miltiradiene synthase
Rhea reaction RHEA:33983

Enzyme classification: EC 4.2.3.131, miltiradiene synthase
Equation: (+)-copalyl diphosphate = miltiradiene + diphosphate
Left side:
- (+)-copalyl diphosphate [5α,9α,10β-labda-8(20),13-dien-15-yl diphosphate(3−)]: CHEBI:58635; formula C20H33O7P2, charge -3; SMILES C=C1CC[C@H]2C(C)(C)CCC[C@]2(C)[C@H]1CC/C(C)=C/COP(=O)([O-])OP(=O)([O-])[O-]
Right side:
- miltiradiene: CHEBI:65037; formula C20H32, charge 0; SMILES CC(C)C1=CCC2=C(CC[C@H]3C(C)(C)CCC[C@]23C)C1
- diphosphate [diphosphate(3−)]: CHEBI:33019; formula HO7P2, charge -3; SMILES O=P([O-])([O-])OP(=O)([O-])O
Reaction SMILES (left to right): [H][C@@]12CCC(=C)[C@H](CC/C(C)=C/COP(=O)([O-])OP(=O)([O-])[O-])[C@@]1(C)CCCC2(C)C>>[H][C@@]12CCC3=C(C/C=C(/C(C)C)C3)[C@@]1(C)CCCC2(C)C.O=P([O-])([O-])OP(=O)([O-])O
Status: approved, chemically balanced.
Gene Ontology function: GO:0062205 miltiradiene synthase activity
Cross-references: MetaCyc RXN-13338; KEGG R10585

Enzymes curated in Swiss-Prot (6 proteins, 5 organisms):
- Isodon rubescens (Rabdosia rubescens): KSL1, Miltiradiene synthase KSL1, chloroplastic (A0A1W6QDI7; physiological direction left-to-right; experimental; PMID:28381502, PMID:28445526); KSL3, Nezukol synthase KSL3 (A0A1X9ISH5; physiological direction left-to-right; experimental; PMID:28381502)
- Marrubium vulgare (White horehound): ELS, 9,13-epoxylabda-14-ene synthase, chloroplastic (A0A075FBG7; physiological direction left-to-right; experimental; PMID:24990389)
- Salvia miltiorrhiza (Chinese sage): KSL1, Miltiradiene synthase KSL1, chloroplastic (C8XPS0; physiological direction left-to-right; experimental; PMID:19905026)
- Selaginella moellendorffii (Gemmiferous spikemoss) (Kungiselaginella moellendorffii): MDS, Bifunctional diterpene synthase, chloroplastic (G9MAN7; experimental; PMID:22027823)
- Isodon japonicus (Scutellaria japonica): KSL2, Miltiradiene synthase KSL2, chloroplastic (A0A5P8DI07; physiological direction left-to-right; by similarity)

Literature: PMID:19905026, PMID:22027823, PMID:24569175
